Transcription factor: MEF2D (myocyte enhancer factor 2D)
Organism: Homo sapiens
Source: CollecTRI
Content: signed transcription factor to target gene interactions collected from curated and text-mined resources

Activated targets (13):
- CDKN1A (cyclin dependent kinase inhibitor 1A): ExTRI, NTNU curated; PMID 24279793, 24390737
- MYH2 (myosin heavy chain 2): SIGNOR; PMID 15728583
- EP300 (EP300 lysine acetyltransferase): GEREDB; PMID 11096067
- MYH10 (myosin heavy chain 10): SIGNOR; PMID 15728583
- JUN (Jun proto-oncogene, AP-1 transcription factor subunit): ExTRI, GOA, TRRUST; PMID 12054430, 7760790, 9252389
- MYH1 (myosin heavy chain 1): SIGNOR; PMID 15728583
- DES (desmin): SIGNOR; PMID 25653159
- IL10 (interleukin 10): CytReg; PMID 25890150
- CD14 (CD14 molecule): ExTRI, GEREDB, TRRUST; PMID 12213324
- MYF6 (myogenic factor 6): SIGNOR; PMID 7739551
- ATF3 (activating transcription factor 3): TRRUST; PMID 17108111
- MYH7 (myosin heavy chain 7): ExTRI, GEREDB, SIGNOR; PMID 17111365
- PPARGC1A (PPARG coactivator 1 alpha): Pavlidis2021; PMID 19553684

Repressed targets (2):
- NR4A1 (nuclear receptor subfamily 4 group A member 1): ExTRI, NTNU curated; PMID 15171250
- SOST (sclerostin): TRRUST; PMID 17696759

Targets with no sign in the literature, counted as activated by default (14):
- ATM (ATM serine/threonine kinase): ExTRI, TRRUST; PMID 24672010
- CD44 (CD44 molecule (IN blood group)): ExTRI; PMID 15744350
- DAZAP1 (DAZ associated protein 1): ExTRI; PMID 15744350
- GADD45A (growth arrest and DNA damage inducible alpha): ExTRI; PMID 24390737
- GADD45B (growth arrest and DNA damage inducible beta): ExTRI; PMID 24390737
- HDAC7 (histone deacetylase 7): TRRUST; PMID 15171250
- KDM1A (lysine demethylase 1A): ExTRI; PMID 24078251
- MEF2A (myocyte enhancer factor 2A): ExTRI; PMID 9252389
- MEF2D (myocyte enhancer factor 2D): ExTRI; PMID 15744350, 24390737
- MYH13 (myosin heavy chain 13): ExTRI; PMID 17111365
- MYOG (myogenin): ExTRI; PMID 23523791
- PRKACA (protein kinase cAMP-activated catalytic subunit alpha): ExTRI; PMID 18299387
- SLC2A4 (solute carrier family 2 member 4): ExTRI; PMID 18326493, 18957617
- TNNI3 (troponin I3, cardiac type): ExTRI; PMID 9738004
